Organism: Brassica juncea (Indian mustard) (Sinapis juncea)

Sub-pathway: (R)-lactate from methylglyoxal
Step 1 of 2: Lactoylglutathione lyase, gene GLY I, UniProt O04885, EC 4.4.1.5
  (R)-S-lactoylglutathione = methylglyoxal + glutathione [RHEA:19069]
  Cofactors: Zn(2+)

Pathway: methylglyoxal degradation (secondary metabolite metabolism) in Brassica juncea (Indian mustard) (Sinapis juncea).
